Overview of the ethylene signaling pathway in Arabidopsis thaliana
Ethylene and 1-Aminocyclopropane-1-carboxylate (ACC) in Plant–Bacterial Interactions. Francisco X. Nascimento, et al. Front Plant Sci. 2018;9:114. PMC5827301, F2

Overview of the ethylene signaling pathway in Arabidopsis thaliana. (A) In the absence of ET, and, in the endoplasmic reticulum, ET receptors activate the CTR1 kinase that, consequently, phosphorylates EIN2, which becomes inactive and does not induce the ET response. (B) In the presence of ET, the ET receptors bind to ET and lose their CTR1-inducing activity, which in turn leads to a diminished activation of CTR1 and, consequently, the activation of EIN2. In this way, the C terminal domain of EIN2 is cleaved and migrates to the nucleus where it induces the expression of EIN3/EIL1 transcription factors, and, subsequently, ERFs and ET-responsive genes containing EBS (EIN3-binding sequences) in their promoter regions. Arrows indicate activation, and T-bars indicate repression of the pathway. Thick arrows represent a strong activation of CTR1 by the ET receptors; Dashed arrows denote less signaling activation of CTR1 upon ET binding to the receptors.

Automatic matches of the figure's words to Homo sapiens gene names (unchecked): MECR, SLC31A1, HBS1L
